B-cell receptor CD22 (gene CD22, UniProt Q9N1E5, HMDBP14335); also called Sialic acid-binding Ig-like lectin 2, Siglec-2

Organism: Pan paniscus
Specific function: Mediates B-cell B-cell interactions. May be involved in the localization of B-cells in lymphoid tissues. Binds sialylated glycoproteins; one of which is CD45. Preferentially binds to alpha-2,6-linked sialic acid (By similarity). Upon ligand-induced tyrosine phosphorylation in the immune response seems to be involved in regulation of B-cell antigen receptor signaling. Plays a role in positive regulation through interaction with Src family tyrosine kinases and may also act as an inhibitory receptor by recruiting cytoplasmic phosphatases via their SH2 domains that block signal transduction through dephosphorylation of signaling cascade key molecules.
Domains: C2-set_2 (PF08205)

Gene Ontology:
Biological process: cell adhesion
Cellular component: plasma membrane
Molecular function: carbohydrate binding

References:
PMID 10722703